# 21S rRNA pseudouridine2819 synthase
EC 5.4.99.43
Class: Isomerases > Intramolecular transferases > Transferring other groups
Systematic name: 21S rRNA-uridine2819 uracil mutase
Also called: Pus5p

Reaction:
  21S rRNA uridine2819 = 21S rRNA pseudouridine2819

Substrates:
  21S rRNA uridine2819

Products:
  21S rRNA pseudouridine2819

Comment:
  The enzyme specifically acts on uridine2819 in 21S rRNA.

Orthologs:
  21S rRNA pseudouridine2819 synthase (PUS5, K15265): budding yeast PUS5

History:
  EC 5.4.99.43 created 2011

References:
  Ansmant I et al. Identification of the Saccharomyces cerevisiae RNA:pseudouridine synthase responsible for formation of psi(2819) in 21S mitochondrial ribosomal RNA. Nucleic Acids Res 28:1941-6 (2000) PMID:10756195
